Candidate Homo sapiens genes, from OCR of the figure and alias matching: SHH, SMO, PDE4D

Caption: (A) Without Sema3 or Nrps, the majority of PDE4D resides in the cytoplasm rather than being associated with the cell membrane, where cAMP is produced by AC. As peri-membrane cAMP is not easily accessible to cytoplasmic PDE4D for degradation, its concentration remains high, which leads to high PKA activity and inhibition of Hh signaling. (B) In the presence of Sema3 and Nrps, PDE4D is recruited to the cell membrane and thus brought into close proximity to its target cAMP. This results in reduced cAMP concentration in the entire cell and at the cilium base. Consequently PKA is inhibited, which promotes Hh signal transduction. In this process, inhibition of PKA by Sema3-Nrp signal per se is insufficient to turn on Hh signaling; instead it enhances Hh signaling once Shh turns on the pathway. Abbreviations: AC: Adenylyl Cyclase; PDE4D: Phosphodiesterase 4D; Nrp: Neuropilin.DOI: http://dx.doi.org/10.7554/eLife.07068.018
Paper: Phosphodiesterase 4D acts downstream of Neuropilin to control Hedgehog signal transduction and the growth of medulloblastoma. Xuecai Ge, et al. eLife. 2015;4:e07068. PMC4569902, Figure 7—figure supplement 1
Pathway figure: Schematic view of the integration of Sema3-Nrp with the Hh signal pathway by controlling PKA and PDE4
